AMP biosynthesis via de novo pathway in Burkholderia pseudomallei (strain 668)

Class: Purine metabolism

Sub-pathway: AMP from IMP
Step 1 of 2: Adenylosuccinate synthetase, gene purA (BURPS668_2178), UniProt A3NA42, EC 6.3.4.4
  IMP + L-aspartate + GTP = N(6)-(1,2-dicarboxyethyl)-AMP + GDP + phosphate + 2 H(+) [RHEA:15753]
  Cofactors: Mg(2+)
  Location: Cytoplasm
  Evidence for the pathway: by sequence model
